ubiquitin carboxyl-terminal hydrolase 25
KEGG ortholog K11849
Symbol: USP25
EC: 3.4.19.12

Pathways:
IL-17 signaling pathway (map04657)

Diseases:
Idiopathic generalized epilepsies (H00808)

Functional classification:
KEGG Orthology (KO) > Brite Hierarchies > Protein families: metabolism > Peptidases and inhibitors
KEGG Orthology (KO) > Brite Hierarchies > Protein families: genetic information processing > Ubiquitin system
Enzymes > 3. Hydrolases > 3.4  Acting on peptide bonds (peptidases) > 3.4.19  Omega peptidases > 3.4.19.12  ubiquitinyl hydrolase 1
Peptidases and inhibitors > Cysteine peptidases > Family C19: ubiquitin-specific protease family
Ubiquitin system > Deubiquitinating enzyme (DUB) > Ubiquitin-specific proteases (UBPs) > UBP/USP

Genes in model organisms:
Homo sapiens (human): USP25
Mus musculus (house mouse): Usp25
Caenorhabditis elegans (nematode): K02C4.3
Saccharomyces cerevisiae (budding yeast): UBP2
Rattus norvegicus (rat): Usp25
Danio rerio (zebrafish): usp25
Schizosaccharomyces pombe (fission yeast): ubp2

Cross-references:
GO: 0004843

References:
Bosch-Comas A et al. The ubiquitin-specific protease USP25 interacts with three sarcomeric proteins. Cell Mol Life Sci 63:723-34 (2006) doi:10.1007/s00018-005-5533-1
Valero R et al. USP25, a novel gene encoding a deubiquitinating enzyme, is located in the gene-poor region 21q11.2. Genomics 62:395-405 (1999) doi:10.1006/geno.1999.6025
